3-oxodecanoyl-CoA
Type: small molecule
Organism: Homo sapiens
Identifier: CHEBI:28528

Curated causal relations that act on it:
1. HADH (Hydroxyacyl-coenzyme A dehydrogenase, mitochondrial) up-regulates the quantity of 3-oxodecanoyl-CoA (small molecule) by chemical modification.
  Evidence (PMID 16176262; Homo sapiens): 3-Hydroxyacyl-CoA dehydrogenase (HAD) functions in mitochondrial fatty acid beta-oxidation by catalyzing the oxidation of straight chain 3-hydroxyacyl-CoAs.
2. (S)-3-hydroxydecanoyl-CoA (small molecule) up-regulates the quantity of 3-oxodecanoyl-CoA (small molecule) as its precursor.
  Evidence (PMID 16176262; Homo sapiens): 3-Hydroxyacyl-CoA dehydrogenase (HAD) functions in mitochondrial fatty acid beta-oxidation by catalyzing the oxidation of straight chain 3-hydroxyacyl-CoAs.
3. Trifunctional enzyme (complex: HADHA, HADHB) down-regulates the quantity of 3-oxodecanoyl-CoA (small molecule) by chemical modification.
  Evidence (PMID 29551309; Homo sapiens): The second step in the β-oxidation of fatty acids is the hydration of the trans-double bond to generate a 3-l-hydroxyacyl-coA ester, catalyzed by enoyl-coA hydratase. In the third step, 3-l-hydroxyacyl-coA dehydrogenase catalyzes the oxidation of the 3-l-hydroxyacyl-coA ester to a 3-ketoacyl-coA intermediate while NADH is generated from NAD+. The fourth and final step is the thiolytic cleavage of the chain by a ketothiolase, generating acetyl-coA and a fatty-acyl-coA two carbon atoms shorter. This shortened acyl-coA ester may start again the oxidation cycle. (Fig. 3) In humans, a single enzyme catalyzes the three last steps in the β-oxidation of long-chain fatty acids, the mitochondrial trifunctional protein (MTP) complex